SynGO synapse annotation of Ctbp1
Organism: Rattus norvegicus
Type: Gene Ontology causal activity model
Rationale: CtBP1 can shuttle between presynaptic boutons and the neuronal nucleus. In the presynapse CtBP1 can be bound to Bassoon and/or Piccolo (Fig. 6) and be released in a activity-dependent manner. In the nucleus CtBP1 can be involved in various transcription regulating and chromatin modifying processes (reviewed in Chinnadurai PMID 17336131).. Experimental description: Primary hippocampal cultures from rats and cultures from rat cortex neurons were prepared as described earlier... p. 1073 29/3/2017 Pim: Authors use a mix of rat and mouse tissues for their experiments. CTB1 overexpression constructs are rat species. Ctb1 location is primarily studied in rat tissue. Functions of Bsn and Pclo on Ctb1 are studied in a mouse context (KO animals). Fig.3 uses overexpressed rat CtBP1 and therefore annotation is made against rat species.
Gene products: Ctbp1

Annotated activities:
1. activity of Ctbp1 [cell-based assay, genetically encoded fluorescent electrophysiology assay, over expression analysis, wide-field fluorescence microscopy: PMID 25652077]
   part of: presynapse to nucleus signaling pathway (occurs in glutamatergic synapse (part of hippocampal formation)) [PMID 25652077]